Reaction: CoA (MNXM727276) + 1,2-Diacyl-sn-glycerol (MNXM738572) = Glyceride (MNXM733610) + Dehydroacyl-CoA (MNXM741125)
Not balanced or not checked.

The same reaction in each source database:
- ModelSEED: Glyceride + Dehydroacyl-CoA = CoA + 1,2-Diacyl-sn-glycerol

Names: 2,3-Dehydroacyl-CoA:2-acylglycerol O-acyltransferase

Source identifiers: ModelSEED rxn39419
MetaNetX MNXR182947
